OptFlux repository model iIB700: Reactions with no subsystem (part 2 of 2)
Organism: Streptomyces coelicolor A3(2)
808 reactions and 671 genes.

355. R6
   GL3P + MK => DHAP + MKH2  (cytosol)
   Genes: SCO0670

356. R235
   NO3 + MKH2 => MK + NO2 + 2 H  (cytosol)
   Genes: SCO6535 and SCO6534 and SCO6533 and SCO6532

357. R7
   GL3P + MK => DHAP + MKH2  (cytosol)
   Genes: SCO4774

358. R236
   NO3 + MKH2 => MK + NO2 + 2 H  (cytosol)
   Genes: SCO2473

359. R110
   2MBUTCOA + MK => 2MBECOA + MKH2  (cytosol)
   Genes: SCO2774

360. R113
   2MBECOA => HMBUTCOA  (cytosol)
   Genes: SCO4930

361. R118
   HMBUTCOA + NAD => MAACCOA + NADH  (cytosol)
   Genes: SCO0984

362. R122
   MAACCOA + COA => PROPIONYLCOA + ACCOA  (cytosol)
   Genes: SCO3079

363. R717
   ACCOA + GA1P => NAGA1P + COA  (cytosol)

364. R718
   UTP + NAGA1P <=> UDPNAG + PPi  (cytosol)

365. R719
   UDPNAG + PEP => UDPNACVG + PI  (cytosol)
   Genes: SCO2949

366. R720
   UDPNACVG + NADPH => UDPNAM + NADP  (cytosol)
   Genes: SCO4643

367. R791
   1.897 UDPNAG + 3.794 UDPGAL => 5.691 UDP + CARBOHYDRATE  (cytosol)

368. R329
   MK + PROPIONYLCOA => ACRCOA + MKH2  (cytosol)
   Genes: SCO2774

369. R412
   MKH2 + 0.5 O2 => MK + 2 H  (cytosol)
   Genes: SCO3945 and SCO3946

370. R111
   2MBUTCOA + MK => 2MBECOA + MKH2  (cytosol)
   Genes: SCO6787

371. R114
   2MBECOA => HMBUTCOA  (cytosol)
   Genes: SCO5144

372. R119
   HMBUTCOA + NAD => MAACCOA + NADH  (cytosol)
   Genes: SCO1591

373. R123
   MAACCOA + COA => PROPIONYLCOA + ACCOA  (cytosol)
   Genes: SCO4502

374. R330
   MK + PROPIONYLCOA => ACRCOA + MKH2  (cytosol)
   Genes: SCO6787

375. R413
   MKH2 + 0.5 O2 => MK + 6 H  (cytosol)
   Genes: SCO2150 and SCO2149 and SCO7236 and SCO2148 and SCO7120 and SCO1934 and SCO1930 and SCO1082 and SCO1081 and SCO2156 and SCO7234 and SCO2151 and SCO2155

376. R143
   3MBUTCOA + MK => 3MBECOA + MKH2  (cytosol)
   Genes: SCO2774

377. R556
   DOROA + MK <=> MKH2 + OROA  (cytosol)
   Genes: SCO1482

378. R555
   DOROA + O2 <=> H2O2 + OROA  (cytosol)
   Genes: SCO1482

379. R557
   OROA + PRPP <=> PPi + OMP  (cytosol)
   Genes: SCO3650

380. R558
   OMP => CO2 + UMP  (cytosol)
   Genes: SCO1481

381. R144
   3MBUTCOA + MK => 3MBECOA + MKH2  (cytosol)
   Genes: SCO2779

382. R145
   3MBUTCOA + MK => 3MBECOA + MKH2  (cytosol)
   Genes: SCO6787

383. R155
   IBUTCOA + MK => MACRCOA + MKH2  (cytosol)
   Genes: SCO1690

384. R159
   MACRCOA => HIBUTCOA  (cytosol)
   Genes: SCO0364

385. R164
   HIBUTCOA => HIBUT + COA  (cytosol)

386. R165
   HIBUT + NAD => METHYLMALONATES + NADH  (cytosol)
   Genes: SCO0984

387. R170
   METHYLMALONATES + NAD + COA => PROPIONYLCOA + NADH + CO2  (cytosol)
   Genes: SCO2726

388. R166
   HIBUT + NAD => METHYLMALONATES + NADH  (cytosol)
   Genes: SCO1591

389. R167
   HIBUT + NAD => METHYLMALONATES + NADH  (cytosol)
   Genes: SCO6297

390. R168
   HIBUT + NAD => METHYLMALONATES + NADH  (cytosol)
   Genes: SCO0907

391. R160
   MACRCOA => HIBUTCOA  (cytosol)
   Genes: SCO4930

392. R161
   MACRCOA => HIBUTCOA  (cytosol)
   Genes: SCO5144

393. R162
   MACRCOA => HIBUTCOA  (cytosol)
   Genes: SCO6732

394. R163
   MACRCOA => HIBUTCOA  (cytosol)
   Genes: SCO6789

395. R156
   IBUTCOA + MK => MACRCOA + MKH2  (cytosol)
   Genes: SCO2774

396. R157
   IBUTCOA + MK => MACRCOA + MKH2  (cytosol)
   Genes: SCO2779

397. R158
   IBUTCOA + MK => MACRCOA + MKH2  (cytosol)
   Genes: SCO6787

398. R410
   NADH + MK => NAD + MKH2  (cytosol)
   Genes: SCO4562 and SCO4599 and SCO4563 and SCO4564 and SCO3392 and SCO4565 and SCO4566 and SCO4600 and SCO4567 and SCO6560 and SCO4568 and SCO4569 and SCO4602 and SCO4570 and SCO4603 and SCO4571 and SCO4604 and SCO4572 and SCO4605 and SCO4573 and SCO4606 and SCO6954 and SCO4574 and SCO4607 and SCO4575 and SCO4608

399. R124
   MAACCOA + COA => PROPIONYLCOA + ACCOA  (cytosol)
   Genes: SCO6701

400. R125
   MAACCOA + COA => PROPIONYLCOA + ACCOA  (cytosol)
   Genes: SCO6731

401. R126
   MAACCOA + COA => PROPIONYLCOA + ACCOA  (cytosol)
   Genes: SCO6788

402. R127
   MAACCOA + COA => PROPIONYLCOA + ACCOA  (cytosol)
   Genes: SCO6967

403. R120
   HMBUTCOA + NAD => MAACCOA + NADH  (cytosol)
   Genes: SCO6297

404. R115
   2MBECOA => HMBUTCOA  (cytosol)
   Genes: SCO6732

405. R116
   2MBECOA => HMBUTCOA  (cytosol)
   Genes: SCO6789

406. R237
   NO2 + 3 NADH => 3 NAD + NH3  (cytosol)
   Genes: SCO2486 and SCO2487 and SCO2488

407. R537
   IGP + SER => G3P + TRP  (cytosol)
   Genes: SCO2036 and SCO2037

408. R265
   G3P + NADP => NADPH + 3PG  (cytosol)
   Genes: SCO5679

409. R494
   3PG + NAD => NADH + PHP  (cytosol)
   Genes: SCO5515

410. R365
   X5P + E4P <=> F6P + G3P  (cytosol)
   Genes: SCO1935

411. R36
   MAN6P <=> F6P  (cytosol)
   Genes: SCO3025

412. R250
   G6P <=> F6P  (cytosol)
   Genes: SCO1942

413. R251
   bDG6P <=> F6P  (cytosol)
   Genes: SCO1942

414. R253
   G6P <=> F6P  (cytosol)
   Genes: SCO6659

415. R254
   bDG6P <=> F6P  (cytosol)
   Genes: SCO6659

416. R256
   F6P + ATP => FDP + ADP  (cytosol)
   Genes: SCO2119

417. R259
   FDP => F6P + PI  (cytosol)
   Genes: SCO5047

418. R257
   F6P + ATP => FDP + ADP  (cytosol)
   Genes: SCO5426

419. R258
   F6P + ATP => FDP + ADP  (cytosol)
   Genes: SCO1214

420. R367
   X5P + E4P <=> F6P + G3P  (cytosol)
   Genes: SCO6497

421. R369
   X5P + E4P <=> F6P + G3P  (cytosol)
   Genes: SCO6663

422. R370
   G3P + S7P <=> E4P + F6P  (cytosol)
   Genes: SCO6662

423. R371
   G3P + S7P <=> E4P + F6P  (cytosol)
   Genes: SCO1936

424. R522
   E4P + PEP => PI + 3DDAH7P  (cytosol)
   Genes: SCO2115

425. R524
   3DDAH7P => DQT + PI  (cytosol)
   Genes: SCO1494

426. R525
   DQT => DHSK  (cytosol)
   Genes: SCO1961

427. R528
   DHSK + NADPH => SME + NADP  (cytosol)
   Genes: SCO1498

428. R529
   SME + ATP => ADP + SME3P  (cytosol)
   Genes: SCO1495

429. R530
   SME3P + PEP => 3PSME + PI  (cytosol)
   Genes: SCO5212

430. R532
   3PSME => PI + CHOR  (cytosol)
   Genes: SCO1496

431. R533
   CHOR + GLN => GLU + PYR + AN  (cytosol)
   Genes: SCO2043

432. R534
   AN + PRPP => PPi + NPRAN  (cytosol)
   Genes: SCO2147

433. R535
   NPRAN => CPAD5P  (cytosol)
   Genes: SCO2050

434. R536
   CPAD5P => CO2 + IGP  (cytosol)
   Genes: SCO2039

435. R804
   CPAD5P => CO2 + IGP  (cytosol)
   Genes: SCO3211

436. R803
   AN + PRPP => PPi + NPRAN  (cytosol)
   Genes: SCO3212

437. R517
   IMACP + GLU => AKG + HISOLP  (cytosol)
   Genes: SCO2053

438. R520
   HISOLP => PI + HISOL  (cytosol)

439. R521
   HISOL + 2 NAD => HIS + 2 NADH  (cytosol)
   Genes: SCO2054

440. R197
   HIS => Urocanate + NH3  (cytosol)
   Genes: SCO4932

441. R198
   Urocanate => ODHIMP  (cytosol)
   Genes: SCO3073

442. R199
   ODHIMP + NADH + O2 => HYDANTPR + NAD  (cytosol)
   Genes: SCO5321

443. R200
   HYDANTPR => CAGLU  (cytosol)
   Genes: SCO3071

444. R201
   CAGLU => GLU + NH3 + CO2  (cytosol)
   Genes: SCO3072

445. R518
   IMACP + GLU => AKG + HISOLP  (cytosol)
   Genes: SCO3944

446. R519
   IMACP + GLU => AKG + HISOLP  (cytosol)
   Genes: SCO1859

447. R547
   4HPP + GLU => AKG + TYR  (cytosol)
   Genes: SCO4645

448. R548
   4HPP + GLU => AKG + TYR  (cytosol)
   Genes: SCO4984

449. R549
   4HPP + GLU => AKG + TYR  (cytosol)
   Genes: SCO5136

450. R550
   4HPP + GLU => AKG + TYR  (cytosol)
   Genes: SCO6222

451. R710
   DGLUTAMATE <=> GLU  (cytosol)
   Genes: SCO1018

452. R774
   DHPT + ATP + GLU => ADP + PI + DHF  (cytosol)
   Genes: SCO2614

453. R775
   DHF + NADPH => NADP + THF  (cytosol)

454. R807
   GLU + MTHF => THF + NRP1  (cytosol)
   Genes: SCO3215

455. R812
   CDA_int3 + GLU => AKG + NRP3  (cytosol)
   Genes: SCO3227

456. R202
   ODHIMP => FORGLU  (cytosol)
   Genes: SCO3070

457. R203
   FORGLU => GLU + Formamide  (cytosol)

458. R538
   CHOR <=> PHEN  (cytosol)
   Genes: SCO1762

459. R539
   CHOR <=> PHEN  (cytosol)
   Genes: SCO2019

460. R540
   PHEN => CO2 + PHPYR  (cytosol)
   Genes: SCO3962

461. R226
   PHPYR => PHAC + CO2  (cytosol)

462. R227
   PHAC + NAD => PAC + NADH  (cytosol)
   Genes: SCO1612

463. R545
   PHEN + NAD => 4HPP + CO2 + NADH  (cytosol)
   Genes: SCO1761

464. R810
   4HPP + O2 => CO2 + CDA_int2  (cytosol)
   Genes: SCO3229

465. R811
   CDA_int2 + 0.5 O2 => CDA_int3  (cytosol)
   Genes: SCO3228

466. R546
   PHEN + NAD => 4HPP + CO2 + NADH  (cytosol)
   Genes: SCO3221

467. R768
   CHOR + GLN => ADCHOR + GLU  (cytosol)
   Genes: SCO3851

468. R769
   ADCHOR => PYR + PABA  (cytosol)

469. R770
   PABA + AHHMD => PPi + DHPT  (cytosol)
   Genes: SCO3398

470. R771
   PABA + AHHMP => DHPT  (cytosol)
   Genes: SCO3398

471. R772
   PABA + AHHMD => PPi + DHPT  (cytosol)
   Genes: SCO5141

472. R773
   PABA + AHHMP => DHPT  (cytosol)
   Genes: SCO5141

473. R777
   CHOR <=> ICHOR  (cytosol)

474. R802
   CHOR + GLN => GLU + PYR + AN  (cytosol)
   Genes: SCO3214 and SCO3213

475. R531
   SME3P + PEP => 3PSME + PI  (cytosol)
   Genes: SCO6819

476. R526
   DQT => DHSK  (cytosol)
   Genes: SCO3096

477. R527
   DQT => DHSK  (cytosol)
   Genes: SCO7638

478. R523
   E4P + PEP => PI + 3DDAH7P  (cytosol)
   Genes: SCO3210

479. R713
   F6P + GLN => GLU + GA6P  (cytosol)
   Genes: SCO2789

480. R715
   GA6P => NH3 + F6P  (cytosol)
   Genes: SCO5236

481. R714
   F6P + GLN => GLU + GA6P  (cytosol)
   Genes: SCO4740

482. R716
   GA6P <=> GA1P  (cytosol)
   Genes: SCO7443

483. R366
   R5P + X5P <=> G3P + S7P  (cytosol)
   Genes: SCO6497

484. R368
   R5P + X5P <=> G3P + S7P  (cytosol)
   Genes: SCO6663

485. R204
   TRP + O2 => FKYN  (cytosol)

486. R205
   FKYN => FOR + KYN  (cytosol)

487. R88
   FOR + NAD => CO2 + NADH  (cytosol)
   Genes: SCO6561

488. R206
   KYN => ALA + AN  (cytosol)

489. R207
   FKYN => FAN + ALA  (cytosol)

490. R208
   FAN => FOR + AN  (cytosol)

491. R687
   GL3P + CTP => PPi + CDPGL  (cytosol)

492. R688
   12 CDPGL => 12 CMP + POLYGP  (cytosol)

493. R705
   GGPP + IPP => PPPP + PPi  (cytosol)
   Genes: SCO6763

494. R703
   FPP + IPP => GGPP + PPi  (cytosol)
   Genes: SCO6763

495. R701
   GPP + IPP => FPP + PPi  (cytosol)
   Genes: SCO6763

496. R699
   DMPP + IPP => GPP + PPi  (cytosol)
   Genes: SCO6763

497. R695
   MDECPP + NADH => NAD + HMB4PP  (cytosol)
   Genes: SCO6767

498. R779
   SHCHC => OSB  (cytosol)

499. R780
   OSB + ATP + COA => AMP + PPi + OSBCOA  (cytosol)

500. R781
   OSBCOA => DHN + COA  (cytosol)

501. R172
   ASP => CO2 + bALA  (cytosol)
   Genes: SCO3416

502. R468
   ASP + ATP + GLN => GLU + ASN + AMP + PPi  (cytosol)
   Genes: SCO0386

503. R175
   ASN => ASP + NH3  (cytosol)

504. R469
   ASP + ATP => ADP + BASP  (cytosol)
   Genes: SCO3615

505. R470
   BASP + NADPH => NADP + PI + ASPSA  (cytosol)
   Genes: SCO2640

506. R472
   ASPSA + NADPH => NADP + HSER  (cytosol)
   Genes: SCO5354

507. R473
   HSER + ATP => ADP + PHSER  (cytosol)
   Genes: SCO5356

508. R474
   PHSER => THR + PI  (cytosol)
   Genes: SCO5355

509. R176
   THR => GLY + ACAL  (cytosol)
   Genes: SCO1087

510. R303
   ACAL + NAD => NADH + AC  (cytosol)
   Genes: SCO1174

511. R304
   ACAL + NAD => NADH + AC  (cytosol)
   Genes: SCO1706

512. R305
   ACAL + NAD => NADH + AC  (cytosol)
   Genes: SCO3420

513. R306
   ACAL + NAD => NADH + AC  (cytosol)
   Genes: SCO4913

514. R315
   ACAL + NADH <=> ETH + NAD  (cytosol)
   Genes: SCO0199

515. R316
   ACAL + NADH <=> ETH + NAD  (cytosol)
   Genes: SCO5262

516. R317
   ACAL + NADH <=> ETH + NAD  (cytosol)
   Genes: SCO4945

517. R177
   THR + NAD => 2A3KB + NADH  (cytosol)
   Genes: SCO6799

518. R178
   2A3KB => AMINOACETONE + CO2  (cytosol)

519. R447
   THR => OBUT + NH3  (cytosol)
   Genes: SCO4962

520. R475
   PHSER => THR + PI  (cytosol)
   Genes: SCO4293

521. R487
   HSER + SUCCOA <=> OSLHSER + COA  (cytosol)

522. R505
   OSLHSER => SUCC + OBUT + NH3  (cytosol)
   Genes: SCO4958

523. R471
   BASP + NADPH => NADP + PI + ASPSA  (cytosol)
   Genes: SCO3614

524. R553
   CAP + ASP => CAASP + PI  (cytosol)
   Genes: SCO1487

525. R554
   CAASP <=> DOROA  (cytosol)
   Genes: SCO1486

526. R722
   ASP + O2 => ISUCC + H2O2  (cytosol)
   Genes: SCO3382

527. R752
   ASP => CO2 + bALA  (cytosol)
   Genes: SCO0978

528. R808
   ASN + 0.5 O2 => HYDROXYASN  (cytosol)
   Genes: SCO3236

529. R809
   HYDROXYASN + ATP => ADP + NRP2  (cytosol)
   Genes: SCO3243

530. R405
   METTHF + NADP <=> METHF + NADPH  (cytosol)
   Genes: SCO4824

531. R406
   METHF <=> FTHF  (cytosol)
   Genes: SCO4824

532. R407
   METTHF + FADH2 => MTHF + FAD  (cytosol)
   Genes: SCO2103

533. R320
   ACETYLP => AC + PI  (cytosol)
   Genes: SCO5576

534. R281
   DLIPO + NAD => LIPO + NADH  (cytosol)
   Genes: SCO2180

535. R152
   OMVAL + LIPO => IBUTLIPO + CO2  (cytosol)
   Genes: SCO3817 and SCO3816

536. R154
   COA + IBUTLIPO => DLIPO + IBUTCOA  (cytosol)
   Genes: SCO3815 and SCO3829

537. R282
   DLIPO + NAD => LIPO + NADH  (cytosol)
   Genes: SCO4919

538. R153
   OMVAL + LIPO => IBUTLIPO + CO2  (cytosol)
   Genes: SCO3831 and SCO3830

539. R290
   SDLIPO + COA => DLIPO + SUCCOA  (cytosol)
   Genes: SCO7123

540. R151
   VAL + NAD => NADH + NH3 + OMVAL  (cytosol)
   Genes: SCO4089

541. R182
   PIPER + NAD => AMINOVAL + NADH  (cytosol)

542. R429
   P5C + NADPH + NADH <=> PRO + NADP + NAD  (cytosol)
   Genes: SCO3337

543. R814
   PRO + ATP => PRO-AMP + PPi  (cytosol)
   Genes: SCO5877 and SCO5891

544. R815
   PRO-AMP => PRO-PCP + AMP  (cytosol)
   Genes: SCO5889

545. R816
   PRO-PCP + FAD + 0.5 O2 => FADH2 + PYRA-PCP  (cytosol)
   Genes: SCO5879

546. R644
   IMP + NAD => NADH + XMP  (cytosol)
   Genes: SCO1461

547. R646
   XMP + ATP + GLN => GLU + AMP + PPi + GMP  (cytosol)
   Genes: SCO4785

548. R599
   GMP + dATP <=> GDP + dADP  (cytosol)
   Genes: SCO1479

549. R643
   dADP + ATP <=> dATP + ADP  (cytosol)
   Genes: SCO2612

550. R647
   GMP + ATP <=> GDP + ADP  (cytosol)
   Genes: SCO1479

551. R645
   IMP + NAD => NADH + XMP  (cytosol)
   Genes: SCO4770 and SCO4771

552. R515
   PRLP + GLN => GLU + AICAR + DIMGP  (cytosol)
   Genes: SCO2051

553. R516
   DIMGP => IMACP  (cytosol)
   Genes: SCO2052

554. R561
   UTP + GLN + ATP => GLU + CTP + ADP + PI  (cytosol)
   Genes: SCO1776

555. R563
   CDP + ATP <=> CTP + ADP  (cytosol)
   Genes: SCO2612

556. R785
   1.85 ATP + 0.826 GTP + 1.031 CTP + 0.662 UTP => 1.25 ADP + 1.25 PI + RNA + 3.119 PPi  (cytosol)
   Genes: SCO4729 and SCO4654 and SCO1478

557. R584
   PRPP + GLN => PPi + GLU + PRAM  (cytosol)
   Genes: SCO4086

558. R385
   PEP + CO2 => OA + PI  (cytosol)
   Genes: SCO3127

559. R386
   ICIT => GLX + SUCC  (cytosol)
   Genes: SCO0982

560. R391
   2 GLX => TARTRONATE + CO2  (cytosol)
   Genes: SCO6201

561. R389
   DGLYCERATE + NAD <=> TARTRONATE + NADH  (cytosol)
   Genes: SCO6205

562. R390
   HYDROXYPYRUVATE <=> TARTRONATE  (cytosol)
   Genes: SCO6206

563. R632
   UGC <=> GLX + 2 NH3 + CO2  (cytosol)

564. R267
   13PDG + ADP => 3PG + ATP  (cytosol)
   Genes: SCO5576

565. R551
   R5P + ATP <=> PRPP + AMP  (cytosol)
   Genes: SCO0782

566. R511
   PRPP + ATP => PPi + PRBATP  (cytosol)
   Genes: SCO1438

567. R512
   PRBATP => PPi + PRBAMP  (cytosol)
   Genes: SCO1439

568. R513
   PRBAMP => PRFP  (cytosol)
   Genes: SCO2044

569. R514
   PRFP => PRLP  (cytosol)
   Genes: SCO2050

570. R552
   R5P + ATP <=> PRPP + AMP  (cytosol)
   Genes: SCO3123

571. R580
   URA + PRPP => UMP + PPi  (cytosol)
   Genes: SCO1488

572. R581
   URA + PRPP => UMP + PPi  (cytosol)
   Genes: SCO4041

573. R604
   AD + PRPP => PPi + AMP  (cytosol)
   Genes: SCO1514

574. R605
   GN + PRPP => PPi + GMP  (cytosol)
   Genes: SCO1514

575. R606
   HYXN + PRPP => PPi + IMP  (cytosol)
   Genes: SCO3405

576. R607
   GN + PRPP => PPi + GMP  (cytosol)
   Genes: SCO3405

577. R608
   AD + PRPP => PPi + AMP  (cytosol)
   Genes: SCO3405

578. R609
   XAN + PRPP => PPi + XMP  (cytosol)
   Genes: SCO3405

579. R726
   NAC + PRPP => NACN + PPi  (cytosol)
   Genes: SCO0171

580. R582
   URA + R5P <=> PURI5P  (cytosol)
   Genes: SCO2073

581. R15
   ARABITOL + NAD <=> LARABINOSE + NADH  (cytosol)

582. R17
   LARABINOSE <=> LRIBULOSE  (cytosol)

583. R18
   ARABITOL + NAD <=> LRIBULOSE + NADH  (cytosol)

584. R19
   LRIBULOSE + ATP => LRIBULOSE5P + ADP  (cytosol)

585. R22
   LXYLULOSE5P <=> LRIBULOSE5P  (cytosol)

586. R23
   LRIBULOSE5P <=> X5P  (cytosol)

587. R359
   RL5P <=> X5P  (cytosol)
   Genes: SCO1464

588. R16
   ARABITOL + NAD <=> LXYLULOSE + NADH  (cytosol)

589. R20
   LXYLULOSE + ATP => LXYLULOSE5P + ADP  (cytosol)

590. R21
   LXYLULOSE + ATP => LXYLULOSE1P + ADP  (cytosol)
   Genes: SCO0814

591. R24
   Xylitol + NAD <=> LXYLULOSE + NADH  (cytosol)

592. R31
   LLYXOSE <=> LXYLULOSE  (cytosol)
   Genes: SCO0812

593. R25
   XYL + NADH <=> Xylitol + NAD  (cytosol)

594. R26
   Xylitol + NAD => DXYLULOSE + NADH  (cytosol)

595. R27
   XYL <=> DXYLULOSE  (cytosol)
   Genes: SCO1169

596. R29
   DLYXOSE <=> DXYLULOSE  (cytosol)

597. R30
   DXYLULOSE + ATP => X5P + ADP  (cytosol)
   Genes: SCO1170

598. R28
   DARABITOL + NAD => DXYLULOSE + NADH  (cytosol)

599. R32
   F1P + ATP => FDP + ADP  (cytosol)
   Genes: SCO3197

600. R33
   F1P => DHAP + T3  (cytosol)
   Genes: SCO3649

601. R8
   T3 + NAD => NADH + DGLYCERATE  (cytosol)
   Genes: SCO1174

602. R12
   DGLYCERATE + ATP => 3PG + ADP  (cytosol)
   Genes: SCO2145

603. R13
   DGLYCERATE + ATP => 3PG + ADP  (cytosol)
   Genes: SCO6466

604. R9
   T3 + NAD => NADH + DGLYCERATE  (cytosol)
   Genes: SCO1706

605. R10
   T3 + NAD => NADH + DGLYCERATE  (cytosol)
   Genes: SCO3420

606. R11
   T3 + NAD => NADH + DGLYCERATE  (cytosol)
   Genes: SCO4913

607. R37
   MAN6P <=> MAN1P  (cytosol)
   Genes: SCO3028

608. R38
   MAN6P <=> MAN1P  (cytosol)
   Genes: SCO4736

609. R39
   MAN6P <=> MAN1P  (cytosol)
   Genes: SCO4916

610. R40
   MAN6P <=> MAN1P  (cytosol)
   Genes: SCO1388

611. R41
   GTP + MAN1P => PPi + GDPMAN  (cytosol)
   Genes: SCO1388

612. R42
   GTP + MAN1P => PPi + GDPMAN  (cytosol)
   Genes: SCO3039

613. R50
   STACHYOSE => RAF + GLAC  (cytosol)
   Genes: SCO0541

614. R43
   GLAC + ATP => GAL1P + ADP  (cytosol)
   Genes: SCO3136

615. R45
   UTP + GAL1P <=> PPi + UDPGAL  (cytosol)
   Genes: SCO3138

616. R44
   UDPG <=> UDPGAL  (cytosol)
   Genes: SCO3137

617. R46
   UDPG <=> UDPGAL  (cytosol)
   Genes: SCO2988

618. R47
   UDPG <=> UDPGAL  (cytosol)
   Genes: SCO3326

619. R51
   EPM <=> MAN + GLAC  (cytosol)
   Genes: SCO0541

620. R52
   GGL <=> GL + GLAC  (cytosol)
   Genes: SCO0541

621. R53
   MELT <=> SOT + GLAC  (cytosol)
   Genes: SCO0541

622. R1
   GL + ATP => GL3P + ADP  (cytosol)
   Genes: SCO1660

623. R2
   GL + ATP => GL3P + ADP  (cytosol)
   Genes: SCO0509

624. R3
   GL + ATP => GL3P + ADP  (cytosol)
   Genes: SCO7004

625. R49
   RAF => GLAC + SUC  (cytosol)
   Genes: SCO0541

626. R67
   SUC => GLC + FRU  (cytosol)
   Genes: SCO1394

627. R34
   FRU + ATP => F6P + ADP  (cytosol)
   Genes: SCO1957

628. R35
   FRU <=> GLC  (cytosol)
   Genes: SCO1169

629. R239
   GLC + ATP => G6P + ADP  (cytosol)
   Genes: SCO2126

630. R249
   G6P <=> bDG6P  (cytosol)
   Genes: SCO1942

631. R252
   G6P <=> bDG6P  (cytosol)
   Genes: SCO6659

632. R255
   G6P <=> G1P  (cytosol)
   Genes: SCO7443

633. R48
   G1P + UTP <=> UDPG + PPi  (cytosol)
   Genes: SCO3182

634. R382
   UDPG + 2 NAD => UDPDGLUC + 2 NADH  (cytosol)
   Genes: SCO3052

635. R583
   UDPG + NAD => UDPDGLUC + NADH  (cytosol)
   Genes: SCO3052

636. R351
   G6P + NADP => D6PGL + NADPH  (cytosol)
   Genes: SCO6661

637. R355
   D6PGL => D6PGC  (cytosol)
   Genes: SCO1939

638. R356
   D6PGC + NADP => NADPH + CO2 + RL5P  (cytosol)
   Genes: SCO0975

639. R746
   RL5P => DB4P + FOR  (cytosol)
   Genes: SCO1441

640. R744
   DB4P + A6RP => D8RL + PI  (cytosol)
   Genes: SCO1440

641. R747
   2 D8RL => RIBFLAV + A6RP  (cytosol)
   Genes: SCO1443

642. R748
   RIBFLAV + ATP => FMN + ADP  (cytosol)
   Genes: SCO5711

643. R749
   FMN + ATP => FAD + PPi  (cytosol)
   Genes: SCO5711

644. R357
   D6PGC + NADP => NADPH + CO2 + RL5P  (cytosol)
   Genes: SCO3877

645. R358
   D6PGC + NADP => NADPH + CO2 + RL5P  (cytosol)
   Genes: SCO6658

646. R352
   G6P + NAD => D6PGL + NADH  (cytosol)
   Genes: SCO6661

647. R353
   G6P + NADP => D6PGL + NADPH  (cytosol)
   Genes: SCO1937

648. R354
   G6P + NAD => D6PGL + NADH  (cytosol)
   Genes: SCO1937

649. R241
   GLC + ATP => G6P + ADP  (cytosol)
   Genes: SCO6260

650. R243
   GLC + ATP => G6P + ADP  (cytosol)
   Genes: SCO1077

651. R245
   GLC + (n)POLYP => G6P + (n-1)POLYP  (cytosol)
   Genes: SCO5059

652. R417
   (n-1)POLYP + ATP <=> (n)POLYP + ADP  (cytosol)
   Genes: SCO4145

653. R246
   bDGLC + (n)POLYP => bDG6P + (n-1)POLYP  (cytosol)
   Genes: SCO5059

654. R247
   GLC <=> bDGLC  (cytosol)
   Genes: SCO2393

655. R240
   bDGLC + ATP => bDG6P + ADP  (cytosol)
   Genes: SCO2126

656. R242
   bDGLC + ATP => bDG6P + ADP  (cytosol)
   Genes: SCO6260

657. R244
   bDGLC + ATP => bDG6P + ADP  (cytosol)
   Genes: SCO1077

658. R248
   GLC <=> bDGLC  (cytosol)
   Genes: SCO2407

659. R68
   SUC => GLC + FRU  (cytosol)
   Genes: SCO2228

660. R69
   SUC => GLC + FRU  (cytosol)
   Genes: SCO3780

661. R70
   SUC => GLC + FRU  (cytosol)
   Genes: SCO7010

662. R54
   GALACTINOL => MI + GLAC  (cytosol)
   Genes: SCO0541

663. R56
   MNT1P + NAD => F6P + NADH  (cytosol)

664. R57
   RMN <=> RHAMN  (cytosol)

665. R58
   RHAMN + ATP => ADP + RHAMN1P  (cytosol)
   Genes: SCO0814

666. R59
   RHAMN => DHAP + LACTAL  (cytosol)

667. R60
   LACTAL + NAD => LLAC + NADH  (cytosol)
   Genes: SCO3486

668. R61
   SAL6P => bDG6P + HMP  (cytosol)
   Genes: SCO2661

669. R62
   SAL6P => bDG6P + HMP  (cytosol)
   Genes: SCO6670

670. R63
   MLT => 2 GLC  (cytosol)
   Genes: SCO1394

671. R64
   MLT => 2 GLC  (cytosol)
   Genes: SCO2228

672. R65
   MLT => 2 GLC  (cytosol)
   Genes: SCO3780

673. R66
   MLT => 2 GLC  (cytosol)
   Genes: SCO7010

674. R71
   LACT => GLAC + GLC  (cytosol)
   Genes: SCO3479

675. R72
   LACT => GLAC + GLC  (cytosol)
   Genes: SCO5689

676. R73
   LACT => GLAC + GLC  (cytosol)
   Genes: SCO6347

677. R74
   LACT => GLAC + GLC  (cytosol)
   Genes: SCO6457

678. R75
   LACT => GLAC + GLC  (cytosol)
   Genes: SCO7407

679. R76
   CELB => 2 bDGLC  (cytosol)
   Genes: SCO0293

680. R77
   CELB => 2 bDGLC  (cytosol)
   Genes: SCO0458

681. R78
   CELB => 2 bDGLC  (cytosol)
   Genes: SCO1059

682. R79
   CELB => 2 bDGLC  (cytosol)
   Genes: SCO2531

683. R80
   CELB => 2 bDGLC  (cytosol)
   Genes: SCO2798

684. R81
   CELB => 2 bDGLC  (cytosol)
   Genes: SCO5685

685. R82
   CELB => 2 bDGLC  (cytosol)
   Genes: SCO7031

686. R83
   CELB => 2 bDGLC  (cytosol)
   Genes: SCO7558

687. R84
   MELI => GLC + GLAC  (cytosol)
   Genes: SCO0541

688. R85
   TRE6P => TRE + PI  (cytosol)
   Genes: SCO4288

689. R86
   TRE => 2 GLC  (cytosol)

690. R87
   Tartrate => OA  (cytosol)

691. R169
   METHYLMALONATE + COA => RMMALONYLCOA  (cytosol)

692. R228
   SLF + ATP => PPi + APS  (cytosol)
   Genes: SCO6097 and SCO6098

693. R229
   APS + ATP => ADP + PAPS  (cytosol)
   Genes: SCO6099

694. R322
   PROPANOATE + ATP => PROPIONYLP + ADP  (cytosol)
   Genes: SCO5424

695. R325
   ATP + PROPANOATE + COA => AMP + PPi + PROPIONYLCOA  (cytosol)
   Genes: SCO3563

696. R326
   ATP + PROPANOATE + COA => AMP + PPi + PROPIONYLCOA  (cytosol)
   Genes: SCO5983

697. R327
   ATP + PROPANOATE + COA => AMP + PPi + PROPIONYLCOA  (cytosol)
   Genes: SCO6195

698. R350
   RHYDROXYBUTANOATE + NAD => ACTAC + NADH  (cytosol)
   Genes: SCO1012

699. R372
   DRIB + ATP => DR5P + ADP  (cytosol)
   Genes: SCO2748

700. R373
   DR5P => G3P + ACAL  (cytosol)
   Genes: SCO4914

701. R374
   G15L => GLUC  (cytosol)
   Genes: SCO0524

702. R55
   GLUC + ATP => D6PGC + ADP  (cytosol)
   Genes: SCO1679

703. R379
   KDG + ATP => KDPG + ADP  (cytosol)
   Genes: SCO3494

704. R375
   KDPG => PYR + G3P  (cytosol)
   Genes: SCO0852

705. R376
   KDPG => PYR + G3P  (cytosol)
   Genes: SCO2298

706. R377
   KDPG => PYR + G3P  (cytosol)
   Genes: SCO3473

707. R378
   KDPG => PYR + G3P  (cytosol)
   Genes: SCO3495

708. R380
   KDG + ATP => KDPG + ADP  (cytosol)
   Genes: SCO0851

709. R381
   KDG + ATP => KDPG + ADP  (cytosol)
   Genes: SCO3474

710. R392
   HYDROXYAKG => PYR + GLX  (cytosol)
   Genes: SCO0852

711. R393
   HYDROXYAKG => PYR + GLX  (cytosol)
   Genes: SCO2298

712. R394
   HYDROXYAKG => PYR + GLX  (cytosol)
   Genes: SCO3473

713. R395
   HYDROXYAKG => PYR + GLX  (cytosol)
   Genes: SCO3495

714. R399
   2 H2O2 => O2  (cytosol)
   Genes: SCO0379

715. R400
   2 H2O2 => O2  (cytosol)
   Genes: SCO6204

716. R401
   2 H2O2 => O2  (cytosol)
   Genes: SCO7590

717. R402
   2 H2O2 => O2  (cytosol)
   Genes: SCO0666

718. R403
   2 H2O2 => O2  (cytosol)
   Genes: SCO0560

719. R404
   H2O2 + METHANOL => FALD  (cytosol)
   Genes: SCO0560

720. R408
   FAD + NADH <=> FADH2 + NAD  (cytosol)
   Genes: SCO1083

721. R409
   FAD + NADH <=> FADH2 + NAD  (cytosol)
   Genes: SCO4280

722. R414
   ADP + PI + 4 H <=> ATP  (cytosol)
   Genes: SCO5366 and SCO5367 and SCO5368 and SCO5369 and SCO5370 and SCO5371 and SCO5372 and SCO5373 and SCO5374

723. R415
   PPi => 2 PI  (cytosol)
   Genes: SCO3409

724. R416
   PPi => 2 PI + H  (cytosol)
   Genes: SCO3547

725. R509
   SAH => HCYS + ADN  (cytosol)
   Genes: SCO3023

726. R614
   AD + R1P <=> PI + ADN  (cytosol)
   Genes: SCO4917

727. R617
   ADN => INS + NH3  (cytosol)
   Genes: SCO2546

728. R613
   HYXN + R1P <=> INS + PI  (cytosol)
   Genes: SCO4917

729. R618
   ADN => INS + NH3  (cytosol)
   Genes: SCO4644

730. R619
   ADN => INS + NH3  (cytosol)
   Genes: SCO4901

731. R620
   ADN => INS + NH3  (cytosol)
   Genes: SCO5662

732. R621
   ADN => INS + NH3  (cytosol)
   Genes: SCO7268

733. R510
   SAM => SAH  (cytosol)

734. R560
   UDP + ATP <=> UTP + ADP  (cytosol)
   Genes: SCO2612

735. R562
   ATP + UTP + NH3 => ADP + PI + CTP  (cytosol)
   Genes: SCO1776

736. R574
   CMP + ATP <=> ADP + CDP  (cytosol)
   Genes: SCO1760

737. R577
   dCMP + ATP <=> ADP + dCDP  (cytosol)
   Genes: SCO1760

738. R566
   dCDP + ATP <=> dCTP + ADP  (cytosol)
   Genes: SCO2612

739. R569
   dCTP => dUTP + NH3  (cytosol)
   Genes: SCO3678

740. R570
   dUTP => PPi + dUMP  (cytosol)
   Genes: SCO5868

741. R600
   dUDP + ATP <=> dUTP + ADP  (cytosol)
   Genes: SCO2612

742. R578
   DU + ATP => dUMP + ADP  (cytosol)
   Genes: SCO5845

743. R579
   DU + PI <=> URA + DR1P  (cytosol)
   Genes: SCO4890

744. R567
   THY + DR1P <=> DT + PI  (cytosol)
   Genes: SCO4890

745. R568
   DT + ATP => ADP + DTMP  (cytosol)
   Genes: SCO5845

746. R610
   DIN + PI <=> HYXN + DR1P  (cytosol)
   Genes: SCO4917

747. R611
   DA + PI <=> AD + DR1P  (cytosol)
   Genes: SCO4917

748. R612
   DG + PI <=> GN + DR1P  (cytosol)
   Genes: SCO4917

749. R615
   GN + R1P <=> PI + GSN  (cytosol)
   Genes: SCO4917

750. R628
   HYXN + NAD => XAN + NADH  (cytosol)
   Genes: SCO4971 and SCO4972

751. R616
   XAN + R1P <=> PI + XTSINE  (cytosol)
   Genes: SCO4917

752. R627
   XAN + NAD => Urate + NADH  (cytosol)
   Genes: SCO4971 and SCO4972

753. R629
   Urate + O2 => ATN + CO2 + H2O2  (cytosol)

754. R630
   ATN <=> ATT  (cytosol)
   Genes: SCO6247

755. R631
   ATT <=> UGC + Urea  (cytosol)
   Genes: SCO6248

756. R103
   Urea => CO2 + 2 NH3  (cytosol)
   Genes: SCO1234 and SCO1235 and SCO1236 and SCO1231 and SCO1232 and SCO1233

757. R104
   Urea => CO2 + 2 NH3  (cytosol)
   Genes: SCO5526 and SCO5525 and SCO1231 and SCO1232 and SCO1233

758. R594
   ATP => cAMP + PPi  (cytosol)
   Genes: SCO4928

759. R596
   cAMP => AMP  (cytosol)
   Genes: SCO6075

760. R595
   GTP => cGMP + PPi  (cytosol)
   Genes: SCO4928

761. R597
   cGMP => GMP  (cytosol)
   Genes: SCO6075

762. R598
   dGMP + ATP <=> dGDP + ADP  (cytosol)
   Genes: SCO1479

763. R651
   dGDP + ATP <=> dGTP + ADP  (cytosol)
   Genes: SCO2612

764. R633
   dGTP => DG + H5P3O10  (cytosol)
   Genes: SCO2470

765. R601
   IDP + ATP <=> ITP + ADP  (cytosol)
   Genes: SCO2612

766. R622
   DA => DIN + NH3  (cytosol)
   Genes: SCO2546

767. R623
   DA => DIN + NH3  (cytosol)
   Genes: SCO4644

768. R624
   DA => DIN + NH3  (cytosol)
   Genes: SCO4901

769. R625
   DA => DIN + NH3  (cytosol)
   Genes: SCO5662

770. R626
   DA => DIN + NH3  (cytosol)
   Genes: SCO7268

771. R634
   ATP + GTP => ppGpp + AMP  (cytosol)
   Genes: SCO1513

772. R636
   ppGpp => GDP + PPi  (cytosol)
   Genes: SCO1513

773. R637
   ppGpp => GDP + PPi  (cytosol)
   Genes: SCO5794

774. R635
   ATP + GTP => ppGpp + AMP  (cytosol)
   Genes: SCO5794

775. R640
   ATP + AMP <=> 2 ADP  (cytosol)
   Genes: SCO4723

776. R648
   GDP + ATP <=> GTP + ADP  (cytosol)
   Genes: SCO2612

777. R725
   NAM <=> NAC + NH3  (cytosol)
   Genes: SCO2918

778. R730
   NAC + R1P => PI + NACD  (cytosol)
   Genes: SCO4917

779. R731
   NAM + R1P => PI + NAMD  (cytosol)
   Genes: SCO4917

780. R732
   NAMD + ATP => NAMN + ADP  (cytosol)
   Genes: SCO1724

781. R733
   NAMN + ATP => PPi + NAD  (cytosol)
   Genes: SCO2579

782. R734
   NADPH + NAD <=> NADP + NADH  (cytosol)
   Genes: SCO7623 and SCO7622

783. R735
   NAD + ATP => NADP + ADP  (cytosol)
   Genes: SCO1781

784. R736
   NADP => NAD + PI  (cytosol)
   Genes: SCO1560

785. R737
   NADP => NAD + PI  (cytosol)
   Genes: SCO2346

786. R738
   GTP => D6RP5P + FOR + PPi  (cytosol)
   Genes: SCO1441

787. R741
   D6RP5P => A6RP5P + NH3  (cytosol)
   Genes: SCO2688

788. R742
   A6RP5P + NADPH => A6RP5P2 + NADP  (cytosol)
   Genes: SCO4106

789. R745
   A6RP5P2 => A6RP + PI  (cytosol)

790. R743
   A6RP5P + NADPH => A6RP5P2 + NADP  (cytosol)
   Genes: SCO6058

791. R739
   GTP => D6RP5P + FOR + PPi  (cytosol)
   Genes: SCO2687

792. R740
   GTP => D6RP5P + FOR + PPi  (cytosol)
   Genes: SCO6655

793. R759
   COA => PAP + ACP  (cytosol)
   Genes: SCO4744

794. R232
   PAP => PI + AMP  (cytosol)

795. R761
   GTP => FOR + AHTD  (cytosol)
   Genes: SCO3403

796. R762
   AHTD => DHP + 3 PI  (cytosol)
   Genes: SCO0828

797. R766
   DHP => AHHMP + GLAL  (cytosol)
   Genes: SCO3400

798. R767
   AHHMP + ATP => AMP + AHHMD  (cytosol)
   Genes: SCO3401

799. R396
   GLAL + NAD => NADH + GLYCOLATE  (cytosol)

800. R397
   GLYCOLATE + O2 => GLX + H2O2  (cytosol)
   Genes: SCO3228

801. R398
   GLYCOLATE + O2 => GLX + H2O2  (cytosol)
   Genes: SCO2925

802. R763
   AHTD => DHP + PPi + PI  (cytosol)
   Genes: SCO5184

803. R764
   AHTD => DHP + PPi + PI  (cytosol)
   Genes: SCO5188

804. R765
   AHTD => DHP + PPi + PI  (cytosol)
   Genes: SCO6640

805. R819
   ATP => ADP + PI  (cytosol)

806. R91
   SUCCSAL + NADP => SUCC + NADPH  (cytosol)
   Genes: SCO1204

807. R92
   SUCCSAL + NADP => SUCC + NADPH  (cytosol)
   Genes: SCO4780

808. R174
   MALONATES + COA + NAD => ACCOA + NADH + CO2  (cytosol)